Target: F2R+PROCR
Organism: Homo sapiens
Identifier: complex of P25116_Q9UNN8

Regulation collected from pathway and interaction resources:
PROC (Vitamin K-dependent protein C) acts on F2R+PROCR [CellChatDB; PMID 29217770]

Intercellular roles and location: adhesion, cell adhesion, cell surface, ecm, extracellular, intracellular, plasma membrane, plasma membrane transmembrane, receptor, transmembrane